prostaglandin E2 glyceryl ester
Mus musculus, Comparative Toxicogenomics Database, MeSH C518978

Prostaglandin E2 glyceryl ester affects the activity of protein:
- Nfkb1 (PMID 18297109)

Interactions in context:
- 2-(2-amino-3-methoxyphenyl)-4H-1-benzopyran-4-one inhibits the reaction [prostaglandin E2 glyceryl ester results in increased cleavage of and results in increased activity of CASP3 protein] (PMID 17539917)
- prostaglandin E2 glyceryl ester results in increased cleavage of and results in increased activity of CASP3 protein (PMID 17539917)
- SB 239063 inhibits the reaction [prostaglandin E2 glyceryl ester results in increased cleavage of and results in increased activity of CASP3 protein] (PMID 17539917)
- [L-335677 co-treated with 6-isopropoxy-9-oxoxanthene-2-carboxylic acid co-treated with L-826266 co-treated with L-161982] affects the reaction [prostaglandin E2 glyceryl ester affects the activity of NFKB1 protein] (PMID 18297109)
